MNXR182019: quinone reductase

Reaction: 2-methoxy-5-methyl-6-all-trans-hexaprenyl-1,4-benzoquinone + H(+) + NADPH = NADP(+) + 5-methoxy-2-methyl-3-(all-trans-hexaprenyl)benzene-1,4-diol
Mass and charge balanced.
EC numbers: 1.6.5.2 (NAD(P)H dehydrogenase (quinone))

The same reaction in each source database:
- ModelSEED rxn36779 (quinone reductase; DT-diaphorase; NAD(P)H dehydrogenase; NAD(P)H dehydrogenase (quinone); NAD(P)H menadione reductase; NAD(P)H-quinone dehydrogenase; NAD(P)H-quinone oxidoreductase; NAD(P)H2 dehydrogenase (quinone); NAD(P)H: (quinone-acceptor)oxidoreductase; NAD(P)H: menadione oxidoreductase; NAD(P)H:(quinone-acceptor) oxidoreductase; NAD(P)H:quinone oxidoreductase; NADH-menadione reductase; NQO1; NQOR-RXN.c.metaexp.2-HEXAPRENYL-3-METHYL-6-METHOXY-14-BENZ_CPD-11656_NADP_NADPH; QR1; dehydrogenase, reduced nicotinamide adenine dinucleotide (phosphate, quinone); diaphorase; flavoprotein NAD(P)H-quinone reductase; menadione oxidoreductase; menadione reductase; naphthoquinone reductase; p-benzoquinone reductase; phylloquinone reductase; reduced NAD(P)H dehydrogenase; reduced nicotinamide-adenine dinucleotide (phosphate) dehydrogenase; viologen accepting pyridine nucleotide oxidoreductase; vitamin K reductase; vitamin-K reductase): NADPH + H+ + 2-Hexaprenyl-3-methyl-6-methoxy-1,4-benzoquinone = NADP + 2-hexaprenyl-3-methyl-6-methoxy-1,4-benzoquinol
- ModelSEED rxn36852 (quinone reductase; DT-diaphorase; NAD(P)H dehydrogenase; NAD(P)H dehydrogenase (quinone); NAD(P)H menadione reductase; NAD(P)H-quinone dehydrogenase; NAD(P)H-quinone oxidoreductase; NAD(P)H2 dehydrogenase (quinone); NAD(P)H: (quinone-acceptor)oxidoreductase; NAD(P)H: menadione oxidoreductase; NAD(P)H:(quinone-acceptor) oxidoreductase; NAD(P)H:quinone oxidoreductase; NADH-menadione reductase; NQO1; NQOR-RXN.d.metaexp.2-HEXAPRENYL-3-METHYL-6-METHOXY-14-BENZ_CPD-11656_NADP_NADPH; QR1; dehydrogenase, reduced nicotinamide adenine dinucleotide (phosphate, quinone); diaphorase; flavoprotein NAD(P)H-quinone reductase; menadione oxidoreductase; menadione reductase; naphthoquinone reductase; p-benzoquinone reductase; phylloquinone reductase; reduced NAD(P)H dehydrogenase; reduced nicotinamide-adenine dinucleotide (phosphate) dehydrogenase; viologen accepting pyridine nucleotide oxidoreductase; vitamin K reductase; vitamin-K reductase): NADPH + H+ + 2-Hexaprenyl-3-methyl-6-methoxy-1,4-benzoquinone = NADP + 2-hexaprenyl-3-methyl-6-methoxy-1,4-benzoquinol
